Homocysteine enhances neural stem cell autophagy in in vivo and in vitro model of ischemic stroke
Homocysteine enhances neural stem cell autophagy in in vivo and in vitro model of ischemic stroke. Mengying Wang, et al. Cell Death Dis. 2019 Aug;10(8):561. PMC6646339, F7

Hcy exposure causes the inactivation of mTOR, potentially through the ERK and PI3K-AKT signaling pathway, which subsequently leads to autophagy activation. The excessively stimulated autophagy finally contributes to the further decrease in NSCs viability after ischemic injury

Text mining of the figure suggests these Homo sapiens genes: IGF1, ITPA, MTOR
